dTDP + H2O = dTMP + phosphate + H(+)
Rhea reaction RHEA:64960

Left side:
- dTDP [dTDP(3−)]: CHEBI:58369; formula C10H13N2O11P2, charge -3; SMILES Cc1cn([C@H]2C[C@H](O)[C@@H](COP(=O)([O-])OP(=O)([O-])[O-])O2)c(=O)[nH]c1=O
- H2O [water]: CHEBI:15377; formula H2O, charge 0; SMILES O
Right side:
- dTMP [dTMP(2−)]: CHEBI:63528; formula C10H13N2O8P, charge -2; SMILES Cc1cn([C@H]2C[C@H](O)[C@@H](COP(=O)([O-])[O-])O2)c(=O)[nH]c1=O
- phosphate [hydrogenphosphate]: CHEBI:43474; formula HO4P, charge -2; SMILES O=P([O-])([O-])O
- H(+) [hydron]: CHEBI:15378; formula H, charge 1; SMILES [H+]
Reaction SMILES (left to right): CC1=CN([C@H]2C[C@H](O)[C@@H](COP(=O)([O-])OP(=O)([O-])[O-])O2)C(=O)NC1=O.[H]O[H]>>CC1=CN([C@H]2C[C@H](O)[C@@H](COP(=O)([O-])[O-])O2)C(=O)NC1=O.O=P([O-])([O-])O.[H+]
Status: approved, chemically balanced.
Cross-references: MetaCyc RXN-14213
Comment: RHEA:64960 part of RHEA:64956
Specific form of: a 2'-deoxyribonucleoside 5'-diphosphate + H2O = a 2'-deoxyribonucleoside 5'-phosphate + phosphate + H(+) (RHEA:64920)

Literature: PMID:15576788
